Disease: Au-Kline syndrome
KEGG disease H01930
Category: Congenital malformation

Au-Kline syndrome is a new syndrome due to loss-of-function variants in the heterogeneous nuclear ribonucleoprotein K gene (HNRNPK). Patients present with intellectual disability, facial dysmorphism and skeletal/connective tissue abnormalities. Facial dysmorphism and multiple congenital anomalies overlap with Kabuki syndrome.

Genes
- HNRNPK (heterogeneous nuclear ribonucleoprotein K)

Classification
- Human diseases in ICD-11 classification > 20 Developmental anomalies > Multiple developmental anomalies or syndromes > LD2F  Syndromes with multiple structural anomalies, without predominant body system involvement

Comment
- See also H00570 Kabuki syndrome.

Cross-references
- ICD-11: LD2F.1Y
- OMIM: 616580

References
- Lange L et al. A de novo frameshift in HNRNPK causing a Kabuki-like syndrome with nodular heterotopia. Clin Genet 90:258-62 (2016) doi:10.1111/cge.12773
- Au PYB et al. GeneMatcher aids in the identification of a new malformation syndrome with intellectual disability, unique facial dysmorphisms, and skeletal and connective  tissue abnormalities caused by de novo variants in HNRNPK. Hum Mutat 36:1009-1014 (2015) doi:10.1002/humu.22837
